Enzyme: MSL2
Organism: Homo sapiens
Modification: monoubiquitination
Protein name: E3 ubiquitin-protein ligase MSL2

Substrates and sites (the sources may list a subunit or partner of the modifying enzyme):
1. H2BC1: Lys36 [SIGNOR; PMID 21726816]
2. H2BC11: Lys35 [SIGNOR; PMID 21726816]
3. H2BC12: Lys35 [SIGNOR; PMID 21726816]
4. H2BC12L: Lys35 [SIGNOR; PMID 21726816]
5. H2BC13: Lys35 [SIGNOR; PMID 21726816]
6. H2BC14: Lys35 [SIGNOR; PMID 21726816]
7. H2BC15: Lys35 [SIGNOR; PMID 21726816]
8. H2BC17: Lys35 [SIGNOR; PMID 21726816]
9. H2BC18: Lys35 [SIGNOR; PMID 21726816]
10. H2BC20P: Lys35 [SIGNOR; PMID 21726816]
11. H2BC21: Lys35 [SIGNOR; PMID 21726816]
12. H2BC26: Lys35 [SIGNOR; PMID 21726816]
13. H2BC3: Lys35 [SIGNOR; PMID 21726816]
14. H2BC5: Lys35 [SIGNOR; PMID 21726816]
15. H2BC6: Lys35 [SIGNOR; PMID 21726816]
16. H2BC9: Lys35 [SIGNOR; PMID 21726816]
17. H2BW2: Lys35 [SIGNOR; PMID 21726816]